Reaction: 2-oxoglutarate + (3R)-3-[(Carboxylmethyl)amino]fatty acid + O2 = CO2 + (3R)-3-{[Carboxy(hydroxy)methyl]amino}fatty acid + succinate
Not balanced or not checked.
Compounds:
- 2-oxoglutarate (MNXM1368744; chebi:16810), C5H4O5, charge -2, SMILES O=C([O-])CCC(=O)C(=O)[O-]
- (3R)-3-[(Carboxylmethyl)amino]fatty acid (MNXM1562528; keggC:C22516), C5H8NO4*, charge 0, SMILES [*][C@H](CC(=O)O)NCC(=O)O
- O2 (MNXM735438; chebi:15379), O2, charge 0, SMILES O=O
- CO2 (MNXM13; chebi:16526), CO2, charge 0, SMILES O=C=O
- (3R)-3-{[Carboxy(hydroxy)methyl]amino}fatty acid (MNXM1562529; keggC:C22517), C5H8NO5*, charge 0, SMILES [*][C@H](CC(=O)O)NC(O)C(=O)O
- succinate (MNXM25; chebi:30031), C4H4O4, charge -2, SMILES O=C([O-])CCC(=O)[O-]

The same reaction in each source database:
- KEGG: (3R)-3-[(Carboxylmethyl)amino]fatty acid + 2-Oxoglutarate + Oxygen <=> (3R)-3-{[Carboxy(hydroxy)methyl]amino}fatty acid + Succinate + CO2

Names: (R)-3-[(carboxymethyl)amino]fatty acid dioxygenase/decarboxylase
EC numbers: 1.14.11.78 ((R)-3-[(carboxymethyl)amino]fatty acid dioxygenase/decarboxylase)
Source identifiers: KEGG R13012
MetaNetX MNXR199116
